SynGO synapse annotation of Erc2
Organism: Mus musculus
Type: Gene Ontology causal activity model
Rationale: Kaeser et.al. provides evidence that ELKS2 is involved in synaptic vesicle priming at inhibitory synapses. -In hippocampal slices, there is an increase in action potential-evoked release at inhibitory synapses. There is a small effect on release probability (as measured by paired pulse), this is not sufficient to explain the effect on evoked release. This indirectly suggests an increase of the primed vesicle pool (Figure 4). -More directly, in hippocampal cultures, there is an increase in vesicle priming (measured with sucrose application, figure 7). This preparation shows an similar increase in action-potential evoked release (figure 6). It should be noted that there is a complex interplay between ELKS1 and ELKS2 in vesicle priming, that is dependent on the type of synapses. In ELKS1/2 double knockouts, there is no effect on vesicle priming in inhibitory synapses (Liu et.al. 2014, Held et.al. 2016), but an decrease at excitatory synapses (Held et.al. 2016). The exact contribution of ELKS2 in vesicle priming has not been determined.. Experimental description: Mice were generated according to standard procedures (Ho et al., 2006 and Kaeser et al., 2008), targeting exon 3 of the ELKS2 gene by homologous recombination in R1 ES cells.

Annotated activities:
1. activity of Erc2 [cell-based assay, knockout, patch-clamp recording: PMID 19874790]
   part of: synaptic vesicle priming (occurs in GABA-ergic synapse (part of hippocampal formation)) [PMID 19874790]

Gene products: Erc2